C4a-C5a:*-C6a:C1b+O4a-C1b+O5a
KEGG reaction class RC00506 (atom-type changes at the reaction centre, the different atoms and the matched atoms)

Substrate-product pairs
2-Oxoglutarate / Succinate semialdehyde
Phenylpyruvate / Phenylacetaldehyde
Hydroxypyruvate / Glycolaldehyde
Indolepyruvate / Indole-3-acetaldehyde
Sulfoacetaldehyde / 3-Sulfopyruvate
3-(4-Hydroxyphenyl)pyruvate / 4-Hydroxyphenylacetaldehyde
4-Guanidinobutanal / 5-Guanidino-2-oxopentanoate
3-Phosphonopyruvate / Phosphonoacetaldehyde
Imidazol-5-yl-pyruvate / Imidazole-4-acetaldehyde
5-(2'-Formylethyl)-4,6-dihydroxypicolinate / 5-(3'-Carboxy-3'-oxopropyl)-4,6-dihydroxypicolinate
2-Oxosuberate / 7-Oxoheptanoic acid

Reactions
2-Oxoglutarate <=> Succinate semialdehyde + CO2 (R00272)
Phenylpyruvate <=> Phenylacetaldehyde + CO2 (R01377)
Hydroxypyruvate <=> Glycolaldehyde + CO2 (R01393)
Indolepyruvate <=> Indole-3-acetaldehyde + CO2 (R01974)
5-Guanidino-2-oxopentanoate <=> 4-Guanidinobutanal + CO2 (R03178)
3-(4-Hydroxyphenyl)pyruvate <=> 4-Hydroxyphenylacetaldehyde + CO2 (R03341)
3-Phosphonopyruvate <=> Phosphonoacetaldehyde + CO2 (R04053)
Imidazol-5-yl-pyruvate <=> Imidazole-4-acetaldehyde + CO2 (R04874)
5-(2'-Formylethyl)-4,6-dihydroxypicolinate + CO2 <=> 5-(3'-Carboxy-3'-oxopropyl)-4,6-dihydroxypicolinate (R04918)
3-Sulfopyruvate <=> Sulfoacetaldehyde + CO2 (R05774)
2-Oxosuberate <=> 7-Oxoheptanoic acid + CO2 (R08328)

Pathways
Arginine and proline metabolism (rn00330)
Histidine metabolism (rn00340)
Tyrosine metabolism (rn00350)
Phenylalanine metabolism (rn00360)
Tryptophan metabolism (rn00380)
Phosphonate and phosphinate metabolism (rn00440)
Glyoxylate and dicarboxylate metabolism (rn00630)
Methane metabolism (rn00680)
Isoquinoline alkaloid biosynthesis (rn00950)
Biosynthesis of various antibiotics (rn00998)
Metabolic pathways (rn01100)
Biosynthesis of secondary metabolites (rn01110)
Microbial metabolism in diverse environments (rn01120)
Biosynthesis of cofactors (rn01240)

Orthologs
indolepyruvate decarboxylase [EC:4.1.1.74] (K04103)
sulfopyruvate decarboxylase subunit alpha [EC:4.1.1.79] (K06034)
phosphonopyruvate decarboxylase [EC:4.1.1.82] (K09459)
5-guanidino-2-oxopentanoate decarboxylase [EC:4.1.1.75] (K12253)
phenylpyruvate decarboxylase [EC:4.1.1.-] (K12732)
sulfopyruvate decarboxylase subunit beta [EC:4.1.1.79] (K13039)
sulfopyruvate decarboxylase [EC:4.1.1.79] (K24393)
